# gltR regulon

Organism: Bacillus subtilis 168
Source: CoryneRegNet 7

Targets (2):
Operon starting at BSU_18450
  - gltA (BSU_18450), glutamate synthase (large subunit, NADP-dependent): site ATCTCATTTTGAGAT and ATCTAAATTATATAT, experimental (DBTBS), PMID 9023181
- gltR (BSU_26670), transcriptional regulator (LysR family): site GATGGAAGACATCTCAAAATCAGATATCAACTATG and ATTCAAAATTAAGAT, experimental (DBTBS), PMID 9023181

Regulator gene: BSU_26670, transcriptional regulator (LysR family)
